# 4-Hydroxycinnamoylmethane
KEGG compound C12088
Also called: 4-Hydroxybenzalacetone; p-Hydroxybenzalacetone; 4-(p-Hydroxyphenyl)-3-buten-2-one

Properties
- Formula: C10H10O2
- Exact mass: 162.0681
- Mol weight: 162.18

Reactions
- p-Coumaroyl-CoA + Malonyl-CoA + H2O <=> 2 CoA + 4-Hydroxycinnamoylmethane + 2 CO2 (R10234, EC 2.3.1.212)
- 4-Hydroxy-4-(4-hydroxyphenyl)-butan-2-one <=> 4-Hydroxycinnamoylmethane + H2O (R13079)

Pathways
- Degradation of flavonoids (map00946)

Cross-references
- CAS: 3160-35-8
- PubChem: 14237
- ChEBI: 68636
- PDB-CCD: 8MK[PDBj]
- J-GLOBAL: J31.104I
